# C1b-C2b:C6a+*-*+C2b:C5a-C1b; C5a-C1b:O5a+S2a+*-*+*+C1b:C1b-C2b
KEGG reaction class RC02980 (atom-type changes at the reaction centre, the different atoms and the matched atoms)

## Substrate-product pairs
  Malonyl-CoA / 8-Methyl-6-nonenoic acid

## Reactions
  2-Methylpropanoyl-CoA + 3 Malonyl-CoA <=> 8-Methyl-6-nonenoic acid (R09090)

## Pathways
  Biosynthesis of various alkaloids (rn00996)
